Reaction: a reduced ferredoxin [iron-sulfur] cluster + 2 ATP + Protochlorophyllide + 2 H2O = an oxidized ferredoxin [iron-sulfur] cluster + 2 ADP + Chlorophyllide a + 2 phosphate
Not balanced or not checked.

The same reaction in each source database:
- BiGG: 2 ADP C10H12N5O10P2 + H+ + 2 Phosphate + Oxidized ferredoxin + Chlorophyllide a = 2 ATP C10H12N5O13P3 + 2 H2O H2O + Reduced ferredoxin + Protochlorophyllide

Names: Protochlorophyllide reductase iron-sulfur ATP-binding protein

Source identifiers: BiGG PCHR
MetaNetX MNXR160426
